CDC42BPB (Homo sapiens): relations recorded in PhosphoSitePlus

CDC42BPB controls phosphorylation of SIAH2 [PMID 22115753, 23186163, 33536006].